2-hydroxy-1,4-benzoxazin-3-one monooxygenase
Rhea reaction RHEA:31939

Enzyme classification: EC 1.14.14.110, 2-hydroxy-1,4-benzoxazin-3-one monooxygenase
Equation: 2-hydroxy-2H-1,4-benzoxazin-3(4H)-one + reduced [NADPH--hemoprotein reductase] + O2 = DIBOA + oxidized [NADPH--hemoprotein reductase] + H2O + H(+)
Left side:
- 2-hydroxy-2H-1,4-benzoxazin-3(4H)-one [HBOA]: CHEBI:63559; formula C8H7NO3, charge 0; SMILES O=C1Nc2ccccc2OC1O
- reduced [NADPH--hemoprotein reductase]: GENERIC:11964; reactive part FMNH2 (CHEBI:57618)
- O2 [dioxygen]: CHEBI:15379; formula O2, charge 0; SMILES O=O
Right side:
- DIBOA: CHEBI:63558; formula C8H7NO4, charge 0; SMILES O=C1C(O)Oc2ccccc2N1O
- oxidized [NADPH--hemoprotein reductase]: GENERIC:11965; reactive part FMN (CHEBI:58210)
- H2O [water]: CHEBI:15377; formula H2O, charge 0; SMILES O
- H(+) [hydron]: CHEBI:15378; formula H, charge 1; SMILES [H+]
Reaction SMILES (left to right): O=C1NC2=CC=CC=C2OC1O.CC1=C(C)C=C2C(=C1)NC1=C(NC(=O)NC1=O)N2C[C@H](O)[C@H](O)[C@H](O)COP(=O)([O-])[O-].O=O>>O=C1C(O)OC2=CC=CC=C2N1O.CC1=C(C)C=C2C(=C1)/N=C1/C(=O)[N-]C(=O)N=C1N2C[C@H](O)[C@H](O)[C@H](O)COP(=O)([O-])[O-].[H]O[H].[H+]
Status: approved, chemically balanced.
Gene Ontology function: GO:0036193 2-hydroxy-1,4-benzoxazin-3-one monooxygenase activity
Cross-references: MetaCyc RXN-6684; KEGG R07423

Literature: PMID:10385992, PMID:16668055
